Reaction: Homocysteine + 3-Deazaadenosine <-> H2O + 3-Deazaadenosylhomocysteine (SABIO-RK)
MetaNetX Reaction: MNXR133696

Mesocricetus auratus: adenosylhomocysteinase (EC 3.3.1.1). Source: S-Adenosylhomocysteine hydrolase from hamster liver: purification and kinetic properties (PMID 6639063).
  - Homocysteine + 3-Deazaadenosine => H2O + 3-Deazaadenosylhomocysteine; tissue liver; rate law Michaelis-Menten; pH 7.6, 37 °C; concentration(unknown compound) 5e-05 mg/ml, concentration(Homocysteine) 0.01 M, Vmax 2.333e-08 ± 6.667e-10 katal, Km(3-Deazaadenosine) 1.3e-06 ± 2e-07 M